# Module M18: protein folding

Organism: Streptomyces coelicolor A3(2)
Source: Abasy Atlas
Method: natural decomposition of the regulatory network into locally independent modules

Genes:
- SCO3097
- SCO3154
- SCO3482
- SCO3484
- SCO3660: hypothetical protein
- SCO4513
- SCO4793
- SCO5605
- SCO5632
- SCO6656
- SCO6773
- clpB: ATP-dependent protease ATP-binding subunit
- dnaJ1: molecular chaperone
- dnaK
- groL2
- grpE: heat chock protein
- hspR: heat shock protein
- lon: ATP-dependent protease

Enriched processes: protein folding (GO:0006457, q = 9.6e-04); response to heat (GO:0009408, q = 1.9e-03)
